Pathway figure: Cuproptosis enhances anti-cancer immune effects by influencing the cGAS-STING pathway
Paper: Cuproptosis: unveiling a new frontier in cancer biology and therapeutics. Ying Feng, et al. Cell Commun Signal. 2024;22(NA). PMC11064406, F8
Candidate Homo sapiens genes, from OCR of the figure and alias matching: CGAS, STING1, CD274, PDCD1, RPL17

Caption: Cuproptosis enhances anti-cancer immune effects by influencing the cGAS-STING pathway. This signaling pathway is activated inside dendritic cells by cancer cells undergoing cuproptosis, triggered by treatments such as ES and copper chloride (CuCl2). This reaction leads to the secretion of pro-inflammatory cytokines and chemokines including IL-2, TNF-α (tumor necrosis factor-alpha), IFN-γ (interferon-gamma), C-X-C motif chemokine ligand (CXCL) 10, and CXCL11. Furthermore, the concurrent use of cuproptosis inducers with PD-1 blockade significantly increases the population of circulating CD45 + CD8 + T cells, thereby enhancing the overall effectiveness of cancer therapy
